Curated chemical-gene interactions, Comparative Toxicogenomics Database (part 1 of 11)
Organism: Homo sapiens

The compound results in increased expression of mRNA:
- ACVR1, AMOT, ANKRD33B, ANO10, ANXA11, ARSG, ASH2L, CAPN5, CD81, CHST2, CLGN, DCXR, DIXDC1, EEIG1, EEIG2, EMD, EPOP, EXTL1, FKBP4, FLNB, FZD10, GDF15, GNPTAB, HIP1, IGFBPL1, IRF2BPL, KIAA0513, LAMP3, LARP6, LIPG, LOXL1, LRATD2, LRP4, MTCL2, NEO1, NGFR, NIBAN1, NMNAT2, NUP62CL, ODC1, P4HA2, PABPC1L, PARP12, PCDH1, PLP1, PM20D2, PPARD, PRRG4, PTPN3, RAB3D, RARA, RARB, RARG, RASSF4, RBCK1, RFLNB, RPS6KA2, SDC3, SERPINA5, SLC16A9, SLC35F1, SLC43A2, SLC44A2, SLC7A8, TBC1D5, TFAP2A, TFCP2L1, THRB, TRAF4, TRIM22, UNC5B, UPP1, WIPI1, ZNF185, ZNF425 (PMID 28986285)
- ACVR1B, AHSA2P, ARRDC3, BHLHE40, BHLHE41, CCNG2, CCS, CLDN16, DNAH11, DOCK3, EGLN1, ERV3-1, FAM13A, FOXH1, GLDN, GSC, HSPA4L, HSPA6, HTR1D, IGFBP5, INSIG2, KLHL4, LEFTY1, LEFTY2, LOX, LRAT, MBNL3, MEIS2, NANOG, NODAL, OLIG3, OR5P3, P3H2, PFKFB3, PFKFB4, PLEKHA2, POU5F1, PRTG, PTCH1, RBM14, RORA, SCNN1A, SFRP1, SHISA3, SMAD3, SMAD4, SSTR1, STC1, TRAF5, VEGFA, VIPR2, ZNF487 (PMID 23378141)
- ARRDC4, ASTN1, B4GAT1, COL14A1, DIRAS3, EDNRB, EMID1, FREM2, HMCN1, HSPE1, KCNG1, KCNIP2, KCTD12, KIT, MMP9, PEG10, RASL12, RN7SL1, RPLP2, RXRG, SCIN, SLC16A14, SLC5A3, SMOC1, SYT10, TAFA4, TF, TRH, WNT2 (PMID 31059573)
- MIR193B, MIR338, MIR3615, MIR421, MIR423, MIR483, MIR484, MIR532, MIR589, MIR629, MIR885 (PMID 28545106)
- CAV1, CLU, FN1, FTL, IGFBP3, LOXL2, S100A4, SPARC, TFRC (PMID 15963989)
- ATF3, CBX4, CHAC1, HES1, NR4A2, NR4A3, RNF122, SLC7A11 (PMID 37149095)
- CDKN1A, CDKN2A, H2AX, HMGA1, NFATC4, TERF1 (PMID 34192554)
- CFD, DGAT1, DGAT2, FASN, PPARG (PMID 24144995)
- CLDN14, COL5A2, GNMT, LIF, LRMDA (PMID 35690182)
- ABCC3, ABCG2, NR1I2, SLCO2B1 (PMID 34217791)
- ADH1A, ADH1C, CYP2E1, ICAM1 (PMID 23300006)
- ADH1B, ALDH2, OGG1, XRCC1 (PMID 22056336)
- ATG5, ATG7, BECN1, MAP1LC3B (PMID 24095927)
- CASP1, IL18, IL1B, IRAK4 (PMID 28964808)
- CEBPA, HECTD4, LPIN1, NR1H3 (PMID 35713687)
- CCND1, FGFR2, ITGA5 (PMID 12720008)
- CYP1A2, CYP2B6, CYP2C9 (PMID 35301062)
- CYP3A4, CYP4F11, CYP4F12 (PMID 28062356)
- BAX, CASP3 (PMID 31226463)
- BRF1, RUNX2 (PMID 32198086)
- CAPRIN1, PROK2 (PMID 27010169)
- CCL2, CCR2 (PMID 26014148)
- CDH2, SNAI1 (PMID 38880189)
- CYBB, XDH (PMID 18845238)
- NFATC3, PTGS2 (PMID 26220687)
- NOTCH3, PMAIP1 (PMID 20713136)
- ORAI1, STIM1 (PMID 22119170)
- PPARA, PPARD (PMID 18003597)
- TGFB1, TNF (PMID 11344824)
- ABCB1 (PMID 35478211)
- ABCB11 (PMID 35149083)
- CHRNB4 (PMID 25566775)
- CYP11A1 (PMID 34454011)
- CYP2A6 (PMID 22530035)
- CYP2D6 (PMID 30373287)
- EGR1 (PMID 29802914)
- EZR (PMID 29893927)
- FANCD2 (PMID 18482162)
- FOLR1 (PMID 19616087)
- GCLC (PMID 19133322)
- HMOX1 (PMID 15602829)
- IL11 (PMID 17295091)
- IL6 (PMID 34474091)
- ITPR1 (PMID 17241155)
- MYLK (PMID 25226407)
- NCOA4 (PMID 35595033)
- PLOD2 (PMID 15997088)
- RIPK3 (PMID 30853489)
- SLC8A3 (PMID 33516933)
- SREBF1 (PMID 27939985)
- TGM2 (PMID 18295389)

The compound results in decreased expression of mRNA:
- ANP32E, APELA, ATRX, BAZ2B, BCLAF1, BNIP3, CBS, CBX5, CD200, CHASERR, CPE, CPLX2, CRIPTO, DACT1, DHFR, GSTA4, H1-0, H3C2, H4C16, H4C2, H4C3, HAGLR, HNRNPA3, HNRNPU, HOTAIRM1, HOXD1, ING4, SNHG14, LARP7, LDHA, LIMCH1, LIN9, LINC00836, LINC01605, MAPK10, MEIS2, MYCT1, NASP, OLFML3, OLIG3, PFKFB3, PGK1, PIPOX, PPP1CB, PRTG, PWAR5, RBM3, RHOB, RPL13A, SERPINB9, SKAP2, SLC19A3, SOX2-OT, SRSF6, SUB1, SYNCRIP, TAF7, TFPI, TMEM237, TNFSF9, TPI1, VCAN, VMA21, WDR72, ZNF33B, ZNF512 (PMID 28986285)
- ACOT7, ALDOC, ALPL, BEX1, BIVM, CDC25A, CDH1, CENPH, CETN3, CYYR1, DAB2, ENO2, GNG4, GPAM, GULP1, H1-2, H2AC12, H2BC11, H2BC12, H2BC14, H2BC4, H4C8, LRCH2, LRRFIP1, LYAR, MIR302A, MIR302B, NEDD4, NNAT, NQO1, PTCH2, RFC1, RHCE, RRM2, SNRPG, SPC24, STAR, THY1, TMSB15A, TMT1A, ZCCHC12, ZNF257 (PMID 23378141)
- ANKRD1, ATF3, CCN1, CCN2, CFH, CYP2C9, CYP3A7, DNAAF3, F13B, FCRLA, GADD45G, GC, HULC, IER3, KCNJ16, LMOD2, MIR133A1HG, MYH4, MYL2, NPPB, OTUD1, SLC17A4, SLC5A1, SPP1, TAGLN, TMEM71, TNFRSF12A, UBD, UGT2A3 (PMID 31059573)
- ABCB11, ASH1L, EZH2, KMT2A, KMT2B, KMT2C, KMT2E, KMT5A, RXRA, SETD1A, SETD1B, SETDB2, SMYD2, SUV39H2 (PMID 35149083)
- ASCL1, CTNND2, CTXN3, DACH1, GABRB1, GAD2, NAV3, OPN5, OTX2, PCDHB10, PCDHB12, PCDHB14, PCDHB16, SEMA3E (PMID 25566775)
- CRYBB3, DNPH1, MAPK3, MUTYH, PFDN5, PMS2, POU2F1, RRAD (PMID 11566570)
- ABCA1, ABCG1, AKT1, IGF1, LDLR, SCARB1 (PMID 31226463)
- BLID, CCL2, CXCL8, DKK1, KRTAP2-3 (PMID 37149095)
- CYP11A1, CYP11B1, CYP21A1, IGF1R, NR5A1 (PMID 29524503)
- OPRK1, PDYN, PENK, POMC (PMID 17934066)
- CPT1A, NR1H4, PPARA (PMID 27939985)
- FTH1, PINK1, PRKN (PMID 35595033)
- MIR141, MIR17, MIR93 (PMID 28545106)
- ADAT1, CDC37L1 (PMID 15963989)
- BCL2, CCND2 (PMID 21878650)
- DBN1, SYP (PMID 28385499)
- IL1A, IL6 (PMID 28964808)
- PPARG, TERT (PMID 34192554)
- ATG5 (PMID 24582693)
- CYP4F2 (PMID 28062356)
- FOLR1 (PMID 17531458)
- HAMP (PMID 16737972)
- HMOX1 (PMID 22484158)
- HSD11B2 (PMID 29802914)
- MAT2A (PMID 17869084)
- NECTIN4 (PMID 35690182)
- NFE2L2 (PMID 30853489)
- SIRT1 (PMID 29940154)
- SLC19A1 (PMID 19616087)
- TJP1 (PMID 25226407)

The compound results in increased expression of protein:
- AP1B1, ATP5F1B, BIN1, CAPZB, CDC25B, DTNA, DUSP29, ENO1, ERP29, GFAP, HNRNPA2B1, HNRNPK, KRT18, NME1, PGLS, PHB1, PHGDH, PLSCR3, PRDX1, SMAP1, STARD7, TPI1, TRIM10 (PMID 20621659)
- CDKN1A, CDKN2A, GAL, H2AX, HMGA1, NFATC4, TERF1 (PMID 34192554)
- ASH2L, RBBP5, SETD7, SUV39H1, TNFRSF10B (PMID 35149083)
- ABCC3, ABCG2, NR1I2, SLCO2B1 (PMID 34217791)
- ATF4, BAX, DDIT3, HSPA5 (PMID 24224909)
- CSF1, CSF3, IL3, IL7 (PMID 26733986)
- CASP1, IFNG, NLRP3 (PMID 34474091)
- CYBB, NCF1, PYCARD (PMID 26079697)
- ADH1A, ICAM1 (PMID 23300006)
- ALDH2, HSPA8 (PMID 19778255)
- CAPN1, SLC8A3 (PMID 33516933)
- CDH2, SNAI1 (PMID 38880189)
- CNR1, CNR2 (PMID 39251147)
- CYP2B6, CYP3A4 (PMID 35301062)
- IL18, IRAK4 (PMID 28964808)
- IL1B, TGFB1 (PMID 11344824)
- IL6, TNF (PMID 38341112)
- NOS2, XDH (PMID 18845238)
- OGG1, XRCC1 (PMID 22056336)
- ORAI1, STIM1 (PMID 22119170)
- TLR3, TLR4 (PMID 33161052)
- ABCA1 (PMID 17478430)
- BCL2 (PMID 21410490)
- BRF1 (PMID 32198086)
- CASP3 (PMID 31226463)
- CCN1 (PMID 34405320)
- CRP (PMID 27989594)
- CYP2A6 (PMID 22530035)
- CYP2D6 (PMID 30373287)
- CYP2E1 (PMID 17590308)
- DNM1L (PMID 35158046)
- EGR1 (PMID 29802914)
- ESR1 (PMID 15659783)
- F3 (PMID 25569083)
- FANCD2 (PMID 18482162)
- FASN (PMID 27939985)
- FUT4 (PMID 19919524)
- GPT (PMID 34346143)
- HECTD4 (PMID 35713687)
- HMOX1 (PMID 15602829)
- IL11 (PMID 17295091)
- MAP1LC3B (PMID 24095927)
- NFE2L2 (PMID 23994065)
- PTGS2 (PMID 26220687)
- RIPK1 (PMID 30853489)
- RIPK3 (PMID 26769846)
- SCD (PMID 29476730)
- SPP1 (PMID 18703563)
- SQSTM1 (PMID 24582693)
- SREBF1 (PMID 22138249)
- TFRC (PMID 35595033)

The compound results in decreased expression of protein:
- AKR7A3, AMPH, ATG9A, C1QBP, CCDC70, CCHCR1, CEP55, CHRNB1, CNN3, CSH1, ENO1, FBXW9, GLOD4, KREMEN1, MATN3, NRP1, PENK, POLE, PPFIA4, PRDX6, RAD17, SCP2, SCRIB, SRM, STARD7, ZNF521 (PMID 20621659)
- CCL11, CXCL9, IL11, IL16, IL17A, IL1B, PDGFB (PMID 26733986)
- ABCA1, ABCG1, IGF1, LDLR, MKI67, SCARB1 (PMID 31226463)
- ABCB11, KDM5A, KDM5B, KDM5C, RXRA (PMID 35149083)
- BCL2, MFN1, OPA1 (PMID 35158046)
- CYP4F2, PPARG, SREBF1 (PMID 28062356)
- FTH1, PINK1, PRKN (PMID 35595033)
- LAMP1, MAP1LC3B, SESN2 (PMID 34405320)
- CEBPA, HAMP (PMID 16737972)
- CPT1A, NR1H4 (PMID 27939985)
- DBN1, SYP (PMID 28385499)
- NQO1, SIRT2 (PMID 34474091)
- NR5A1, SQSTM1 (PMID 29524503)
- OCLN, TJP1 (PMID 25226407)
- ATG5 (PMID 24582693)
- BECN1 (PMID 21410490)
- CAT (PMID 1937386)
- CDH1 (PMID 38880189)
- HMOX1 (PMID 22484158)
- HNF1A (PMID 27989594)
- HSD11B2 (PMID 29802914)
- NFE2L2 (PMID 30853489)
- POU5F1 (PMID 19919524)
- PPARA (PMID 22138249)
- SIRT1 (PMID 24224909)
- TERT (PMID 34192554)

The compound results in increased expression of:
- MIR139, MIR204, MIR208B, MIR302B, MIR34A, MIR369, MIR370, MIR373, MIR375, MIR432, MIR483, MIR493, MIR497, MIR518F, MIR523, MIR936 (PMID 21878650)
- LINC00622, PSMD6-AS2, RNU4-15P, RNU6-384P, RNU6-548P (PMID 37149095)
- CYP2E1 (PMID 21352821)
- TNF (PMID 22484158)

The compound results in increased phosphorylation of protein:
- FYN, PRKCD, PTK2B (PMID 18182400)
- AKT1, GSK3B (PMID 26220687)
- MAPK1, MAPK3 (PMID 25226407)
- MAPK8, MAPK9 (PMID 28062356)
- NFKBIA, RELA (PMID 35685625)
- CREB1 (PMID 33516933)
- FOXO3 (PMID 26470730)
- H2AX (PMID 24374569)
- MLKL (PMID 34474091)

The compound results in increased expression of protein modified form:
- CASP12, CASP3, EIF2AK3, EIF2S1, ERN1 (PMID 24224909)
- TNFRSF1A, TNFRSF1B (PMID 26733986)
- CASP1 (PMID 26079697)
- H2AX (PMID 34405320)
- MAP1LC3B (PMID 29524503)

The compound results in decreased activity of protein:
- SULT1A1, SULT1A3, SULT1E1, SULT2A1 (PMID 14570759)
- CAT (PMID 11344824)
- GSR (PMID 28412402)
- HMGCR (PMID 22841563)
- L1CAM (PMID 8609170)
- MAOA (PMID 28057462)
- TK1 (PMID 11923581)

The compound results in increased secretion of protein:
- CCL5, IGFBP3, IL6, VEGFA (PMID 28763032)
- CXCL8, ICAM1 (PMID 23300006)
- GPT (PMID 34192554)
- HMGB1 (PMID 30853489)
- IFNG (PMID 28013186)
- TNF (PMID 22841563)

The compound results in increased activity of protein:
- ACHE (PMID 28427893)
- CASP12 (PMID 24224909)
- CASP3 (PMID 17869084)
- CYP2E1 (PMID 11212141)
- GPT (PMID 27939985)
- HMOX1 (PMID 17433488)
- MYLK (PMID 10198341)
- TGM2 (PMID 18295389)

The compound results in decreased expression of:
- MIR27A, MIR33B, MIR606, MIR656 (PMID 21878650)
- MIR4668, MIRLET7A2, RNU6-301P (PMID 37149095)

The compound affects the localization of protein:
- CDH5 (PMID 22331491)
- CTNNB1 (PMID 30567741)
- NFE2L2 (PMID 17433488)
- OCLN (PMID 22563376)
- RELA (PMID 26220687)
- TJP1 (PMID 10198341)

The compound results in decreased phosphorylation of protein:
- ACACA, FOXO1 (PMID 29940154)
- MAPK1, MAPK3 (PMID 32237978)

The compound results in increased cleavage of protein:
- CASP3, PARP1 (PMID 21410490)
- CASP9 (PMID 35149083)
- IL1B (PMID 28964808)

The compound affects the expression of mRNA:
- PLSCR1, ZBTB16 (PMID 27010169)
- CHRNA5 (PMID 20438829)
- KMT5B (PMID 35149083)

The compound affects the expression of protein:
- DNMT3A, DNMT3B (PMID 35149083)
- FXN (PMID 33017621)
- IL10 (PMID 38341112)

The compound results in decreased expression of protein modified form:
- IGF1R (PMID 31226463)
- MTOR (PMID 29524503)

The compound results in increased degradation of protein:
- BECN1 (PMID 21410490)

The compound results in increased uptake of protein:
- CDH5 (PMID 22331491)

The compound affects the activity of protein:
- CYP2E1 (PMID 22530035)

The compound results in increased stability of protein:
- CYP2E1 (PMID 32199159)

The compound affects the folding of protein:
- GH1 (PMID 11064379)

The compound results in decreased susceptibility to protein:
- IFNA (PMID 12829987)

The compound results in increased localization of protein:
- RAC1 (PMID 18182400)

Interactions in context:
- IGF1 protein inhibits the reaction [the compound results in decreased expression of ABCA1 mRNA] (PMID 31226463)
- IGF1 protein inhibits the reaction [the compound results in decreased expression of ABCA1 protein] (PMID 31226463)
- Glutathione inhibits the reaction [the compound results in increased expression of ABCB1 mRNA] (PMID 35478211)
- Ketoconazole inhibits the reaction [the compound results in increased expression of ABCB1 mRNA] (PMID 35478211)
- Meclizine promotes the reaction [the compound results in increased expression of ABCC3 mRNA] (PMID 34217791)
- NR1I2 protein affects the reaction [the compound results in increased expression of ABCC3 mRNA] (PMID 34217791)
- IGF1 protein inhibits the reaction [the compound results in decreased expression of ABCG1 mRNA] (PMID 31226463)
- IGF1 protein inhibits the reaction [the compound results in decreased expression of ABCG1 protein] (PMID 31226463)
- [2-methyl-2H-pyrazole-3-carboxylic acid (2-methyl-4-o-tolylazophenyl)amide inhibits the reaction [the compound co-treated with Benzo(a)pyrene]] which results in increased expression of ABCG2 mRNA (PMID 35412187)
- [the compound co-treated with Benzo(a)pyrene] results in increased expression of ABCG2 mRNA (PMID 35412187)
- GW 4064 inhibits the reaction [the compound results in increased expression of ABCG2 mRNA] (PMID 34217791)
- [[Gasoline co-treated with the compound] results in increased abundance of [Particulate Matter co-treated with Polycyclic Aromatic Hydrocarbons]] which results in increased expression of ABLIM1 mRNA (PMID 29432896)
- 3-(3,4-dimethoxyphenyl)propenoic acid inhibits the reaction [the compound results in decreased phosphorylation of ACACA protein] (PMID 29940154)
- [[Gasoline co-treated with the compound] results in increased abundance of [Particulate Matter co-treated with Polycyclic Aromatic Hydrocarbons]] which results in decreased expression of ACAD11 mRNA (PMID 29432896)
- [[Gasoline co-treated with the compound] results in increased abundance of [Particulate Matter co-treated with Polycyclic Aromatic Hydrocarbons]] which results in increased expression of ACADVL mRNA (PMID 29432896)
- [the compound co-treated with Folic Acid] results in increased expression of ACBD5 mRNA (PMID 23378141)
- [CYP2E1 protein affects the susceptibility to the compound] which affects the expression of ACSL4 protein (PMID 33017621)
- FXN protein affects the reaction [[CYP2E1 protein affects the susceptibility to the compound] which affects the expression of ACSL4 protein] (PMID 33017621)
- [[Gasoline co-treated with the compound] results in increased abundance of [Particulate Matter co-treated with Polycyclic Aromatic Hydrocarbons]] which results in decreased expression of ACSS2 mRNA (PMID 29432896)
- [[Gasoline co-treated with the compound] results in increased abundance of [Particulate Matter co-treated with Polycyclic Aromatic Hydrocarbons]] which results in increased expression of ADAP1 mRNA (PMID 29432896)
- [[Gasoline co-treated with the compound] results in increased abundance of [Particulate Matter co-treated with Polycyclic Aromatic Hydrocarbons]] which results in increased expression of ADGRG1 mRNA (PMID 29432896)
- ADH1A protein results in increased oxidation of the compound (PMID 21167143, 23220590)
- Cimetidine inhibits the reaction [ADH1A protein results in increased oxidation of the compound] (PMID 23220590)
- Fomepizole inhibits the reaction [ADH1A protein results in increased oxidation of the compound] (PMID 21167143)
- ADH1B gene polymorphism affects the metabolism of the compound (PMID 29923378)
- ADH1B gene polymorphism affects the susceptibility to the compound (PMID 20171022, 22960999)
- ADH1B protein results in increased metabolism of the compound (PMID 15499379)
- [ADH1B protein results in increased metabolism of the compound] which results in increased chemical synthesis of Acetaldehyde (PMID 15499379)
- ADH1B protein results in increased oxidation of the compound (PMID 21167143, 23220590)
- Cimetidine inhibits the reaction [ADH1B protein results in increased oxidation of the compound] (PMID 23220590)
- Fomepizole inhibits the reaction [ADH1B protein results in increased oxidation of the compound] (PMID 21167143)
- Resveratrol inhibits the reaction [the compound results in increased expression of ADH1B mRNA] (PMID 22056336)
- ADH1C gene polymorphism affects the susceptibility to the compound (PMID 20171022)
- ADH1C protein results in increased metabolism of the compound (PMID 15138216, 19822198)
- [ADH1C protein results in increased metabolism of the compound] which results in increased chemical synthesis of Acetaldehyde (PMID 15138216)
- ADH1C protein results in increased oxidation of the compound (PMID 21167143, 23220590)
- Cimetidine inhibits the reaction [ADH1C protein results in increased oxidation of the compound] (PMID 23220590)
- Fomepizole inhibits the reaction [ADH1C protein results in increased oxidation of the compound] (PMID 21167143)
- Pentachlorophenol inhibits the reaction [ADH1C protein results in increased metabolism of the compound] (PMID 19822198)
- 2,6-dichloro-4-nitrophenol inhibits the reaction [ADH4 protein results in increased metabolism of the compound] (PMID 19822198)
- ADH4 promoter polymorphism affects the oxidation of the compound (PMID 19182438)
- ADH4 protein results in increased metabolism of the compound (PMID 19822198)
- ADH4 protein results in increased oxidation of the compound (PMID 19182438, 21167143, 23220590)
- Cimetidine inhibits the reaction [ADH4 protein results in increased oxidation of the compound] (PMID 23220590)
- Fomepizole inhibits the reaction [ADH4 protein results in increased oxidation of the compound] (PMID 21167143)
- Pentachlorophenol inhibits the reaction [ADH4 protein results in increased metabolism of the compound] (PMID 19822198)
- ADH5 protein results in increased oxidation of the compound (PMID 19038239)
- S-Nitrosoglutathione promotes the reaction [ADH5 protein results in increased oxidation of the compound] (PMID 19038239)
- 2,6-dichloro-4-nitrophenol inhibits the reaction [ADH7 protein results in increased metabolism of the compound] (PMID 19822198)
- ADH7 protein results in increased metabolism of the compound (PMID 19822198)
- ADH7 protein results in increased oxidation of the compound (PMID 21167143, 23220590)
- Cimetidine inhibits the reaction [ADH7 protein results in increased oxidation of the compound] (PMID 23220590)
- Fomepizole inhibits the reaction [ADH7 protein results in increased oxidation of the compound] (PMID 21167143)
- Pentachlorophenol inhibits the reaction [ADH7 protein results in increased metabolism of the compound] (PMID 19822198)
- [the compound co-treated with Folic Acid] results in increased expression of ADHFE1 mRNA (PMID 23378141)
- ADIPOQ protein inhibits the reaction [the compound results in decreased expression of ATG5 mRNA] (PMID 24582693)
- ADIPOQ protein inhibits the reaction [the compound results in decreased expression of ATG5 protein] (PMID 24582693)
- ADIPOQ protein inhibits the reaction [the compound results in increased activity of CASP3 protein] (PMID 24582693)
- ADIPOQ protein inhibits the reaction [the compound results in increased expression of SQSTM1 protein] (PMID 24582693)
- ADIPOQ protein results in decreased susceptibility to the compound (PMID 24582693)
- ATG5 protein promotes the reaction [ADIPOQ protein inhibits the reaction [the compound results in increased activity of CASP3 protein]] (PMID 24582693)
- ATG5 protein promotes the reaction [ADIPOQ protein inhibits the reaction [the compound results in increased expression of SQSTM1 protein]] (PMID 24582693)
- FOXO3 protein promotes the reaction [ADIPOQ protein inhibits the reaction [the compound results in decreased expression of ATG5 mRNA]] (PMID 24582693)
- PRKAA1 protein promotes the reaction [ADIPOQ protein inhibits the reaction [the compound results in decreased expression of ATG5 mRNA]] (PMID 24582693)
- [[Gasoline co-treated with the compound] results in increased abundance of [Particulate Matter co-treated with Polycyclic Aromatic Hydrocarbons]] which results in increased expression of ADIRF mRNA (PMID 29432896)
- [the compound co-treated with Folic Acid] results in increased expression of ADM mRNA (PMID 23378141)
- [[Gasoline co-treated with the compound] results in increased abundance of [Particulate Matter co-treated with Polycyclic Aromatic Hydrocarbons]] which results in increased expression of AGPAT2 mRNA (PMID 29432896)
- [[Gasoline co-treated with the compound] results in increased abundance of [Particulate Matter co-treated with Polycyclic Aromatic Hydrocarbons]] which results in increased expression of AGTRAP mRNA (PMID 29432896)
- [the compound co-treated with Folic Acid] results in increased expression of AHSA2 mRNA (PMID 23378141)
- [[Gasoline co-treated with the compound] results in increased abundance of [Particulate Matter co-treated with Polycyclic Aromatic Hydrocarbons]] which results in increased expression of AKR1C3 mRNA (PMID 29432896)
- 2-(4-morpholinyl)-8-phenyl-4H-1-benzopyran-4-one inhibits the reaction [the compound results in increased phosphorylation of AKT1 protein] (PMID 33516933)
- the compound promotes the reaction [sodium arsenite results in increased phosphorylation of AKT1 protein] (PMID 26220687)
- the compound results in increased phosphorylation of and results in increased activity of AKT1 protein (PMID 18295389)
- [[Gasoline co-treated with the compound] results in increased abundance of [Particulate Matter co-treated with Polycyclic Aromatic Hydrocarbons]] which results in increased expression of AKT1 mRNA (PMID 29432896)
- sodium arsenite promotes the reaction [the compound results in increased phosphorylation of AKT1 protein] (PMID 26220687)
- ALDH2 gene polymorphism affects the metabolism of the compound (PMID 29923378)
- ALDH2 gene polymorphism affects the susceptibility to the compound (PMID 15840430, 22960999)
- ALDH2 gene SNP affects the susceptibility to the compound (PMID 35713687)
- ALDH2 protein affects the susceptibility to the compound (PMID 10780266)
- ALDH2 protein inhibits the reaction [the compound results in decreased expression of BCL2 protein] (PMID 19429258)
- ALDH2 protein inhibits the reaction [the compound results in decreased expression of NOL3 protein] (PMID 19429258)
- ALDH2 protein inhibits the reaction [the compound results in decreased phosphorylation of GSK3B protein] (PMID 19429258)
- ALDH2 protein inhibits the reaction [the compound results in increased activity of CASP3 protein] (PMID 19429258)
- ALDH2 protein inhibits the reaction [the compound results in increased expression of BAX protein] (PMID 19429258)
- ALDH2 protein inhibits the reaction [the compound results in increased expression of CASP8 protein] (PMID 19429258)
- ALDH2 protein inhibits the reaction [the compound results in increased expression of HTRA2 protein] (PMID 19429258)
- ALDH2 protein inhibits the reaction [the compound results in increased expression of XIAP protein] (PMID 19429258)
- ALDH2 protein results in decreased susceptibility to the compound (PMID 19429258)
- ALDH2 protein results in increased metabolism of the compound (PMID 10064379, 10826103)
- ALDH2 protein results in increased susceptibility to the compound (PMID 15840430)
- [the compound co-treated with Lead] results in decreased expression of and results in decreased activity of ALDH2 protein (PMID 37142061)
- the compound results in decreased expression of and results in decreased activity of ALDH2 protein (PMID 37142061)
- HECTD4 protein inhibits the reaction [the compound results in increased expression of ALDH2 mRNA] (PMID 35713687)
- N-(1,3-benzodioxol-5-ylmethyl)-2,6-dichlorobenzamide inhibits the reaction [[the compound co-treated with Lead] results in decreased expression of and results in decreased activity of ALDH2 protein] (PMID 37142061)
- N-(1,3-benzodioxol-5-ylmethyl)-2,6-dichlorobenzamide inhibits the reaction [the compound results in decreased expression of and results in decreased activity of ALDH2 protein] (PMID 37142061)
- NAD inhibits the reaction [[the compound co-treated with Lead] results in decreased expression of and results in decreased activity of ALDH2 protein] (PMID 37142061)
- NAD inhibits the reaction [the compound results in decreased expression of and results in decreased activity of ALDH2 protein] (PMID 37142061)
- [Plant Extracts results in increased abundance of Polyphenols] inhibits the reaction [the compound results in increased expression of ALDH2 protein] (PMID 19778255)
- Resveratrol promotes the reaction [the compound results in increased expression of ALDH2 mRNA] (PMID 22056336)
- Silymarin inhibits the reaction [the compound results in increased expression of ALDH2 protein] (PMID 19778255)
- [[Gasoline co-treated with the compound] results in increased abundance of [Particulate Matter co-treated with Polycyclic Aromatic Hydrocarbons]] which results in increased expression of ALDH3A1 mRNA (PMID 29432896)
- [[Gasoline co-treated with the compound] results in increased abundance of [Particulate Matter co-treated with Polycyclic Aromatic Hydrocarbons]] which results in increased expression of ALDOA mRNA (PMID 29432896)
- [[Gasoline co-treated with the compound] results in increased abundance of [Particulate Matter co-treated with Polycyclic Aromatic Hydrocarbons]] which results in decreased expression of ALG6 mRNA (PMID 29432896)
- [the compound co-treated with Folic Acid] results in decreased expression of ALPL mRNA (PMID 23378141)
- [[Gasoline co-treated with the compound] results in increased abundance of [Particulate Matter co-treated with Polycyclic Aromatic Hydrocarbons]] which results in decreased expression of AMY1B mRNA (PMID 29432896)
- [[Gasoline co-treated with the compound] results in increased abundance of [Particulate Matter co-treated with Polycyclic Aromatic Hydrocarbons]] which results in increased expression of ANGPTL4 mRNA (PMID 29432896)
- ANK3 gene SNP affects the susceptibility to the compound (PMID 29109170)
- [[Gasoline co-treated with the compound] results in increased abundance of [Particulate Matter co-treated with Polycyclic Aromatic Hydrocarbons]] which results in increased expression of ANXA8 mRNA (PMID 29432896)
- [[Gasoline co-treated with the compound] results in increased abundance of [Particulate Matter co-treated with Polycyclic Aromatic Hydrocarbons]] which results in decreased expression of AOX1 mRNA (PMID 29432896)
- [[Gasoline co-treated with the compound] results in increased abundance of [Particulate Matter co-treated with Polycyclic Aromatic Hydrocarbons]] which results in increased expression of AP1S1 mRNA (PMID 29432896)
- [[Gasoline co-treated with the compound] results in increased abundance of [Particulate Matter co-treated with Polycyclic Aromatic Hydrocarbons]] which results in increased expression of AP2B1 mRNA (PMID 29432896)
- [[Gasoline co-treated with the compound] results in increased abundance of [Particulate Matter co-treated with Polycyclic Aromatic Hydrocarbons]] which results in decreased expression of AP3S1 mRNA (PMID 29432896)
- [[Gasoline co-treated with the compound] results in increased abundance of [Particulate Matter co-treated with Polycyclic Aromatic Hydrocarbons]] which results in decreased expression of APIP mRNA (PMID 29432896)
- [[Gasoline co-treated with the compound] results in increased abundance of [Particulate Matter co-treated with Polycyclic Aromatic Hydrocarbons]] which results in increased expression of ARF1 mRNA (PMID 29432896)
- [[Gasoline co-treated with the compound] results in increased abundance of [Particulate Matter co-treated with Polycyclic Aromatic Hydrocarbons]] which results in increased expression of ARHGEF16 mRNA (PMID 29432896)
- [[Gasoline co-treated with the compound] results in increased abundance of [Particulate Matter co-treated with Polycyclic Aromatic Hydrocarbons]] which results in decreased expression of ARL4A mRNA (PMID 29432896)
- [[Gasoline co-treated with the compound] results in increased abundance of [Particulate Matter co-treated with Polycyclic Aromatic Hydrocarbons]] which results in decreased expression of ARL6IP1 mRNA (PMID 29432896)
- [[Gasoline co-treated with the compound] results in increased abundance of [Particulate Matter co-treated with Polycyclic Aromatic Hydrocarbons]] which results in decreased expression of ARMCX1 mRNA (PMID 29432896)
- [[Gasoline co-treated with the compound] results in increased abundance of [Particulate Matter co-treated with Polycyclic Aromatic Hydrocarbons]] which results in increased expression of ARPC4 mRNA (PMID 29432896)
- [the compound co-treated with Folic Acid] results in increased expression of ARRDC3 mRNA (PMID 23378141)
- [[Gasoline co-treated with the compound] results in increased abundance of [Particulate Matter co-treated with Polycyclic Aromatic Hydrocarbons]] which results in increased expression of ARTN mRNA (PMID 29432896)
- [[Gasoline co-treated with the compound] results in increased abundance of [Particulate Matter co-treated with Polycyclic Aromatic Hydrocarbons]] which results in increased expression of ASNS mRNA (PMID 29432896)
- [[Gasoline co-treated with the compound] results in increased abundance of [Particulate Matter co-treated with Polycyclic Aromatic Hydrocarbons]] which results in decreased expression of ASPM mRNA (PMID 29432896)

Compound: Ethanol (MeSH D000431)
